OptFlux repository model iMA871: Threonine and serine degradation
Organism: an organism that the file does not name
3 reactions and 2 genes.

1. Threonine dehydratase, EC 4.3.1.19
   L-Threonine_C4H9NO3 → 2-Oxobutanoate_C4H6O3 + NH3_H3N  (mitochondria)
   Genes: g190860

2. Threonine dehydratase, EC 4.3.1.19
   L-Threonine_C4H9NO3 → NH3_H3N + 2-Oxobutanoate_C4H6O3  (cytoplasm)
   Genes: g190860

3. L-Serine ammonia-lyase, EC 4.3.1.17
   L-Serine_C3H7NO3 → Pyruvate_C3H4O3 + NH3_H3N  (cytoplasm)
   Genes: g213166